# Glucoberteroin
KEGG compound C08401
Also called: 5-Methylthiopentyl glucosinolate

Properties:
* Formula: C13H25NO9S3
* Exact mass: 435.0691
* Mol weight: 435.54

Pathways:
* 2-Oxocarboxylic acid metabolism (map01210)

Classification:
* Phytochemical compounds > Amino acid related compounds > Glucosinolates > Glucosinolates derived from methionine
* Glycosides > S-glycosides

Cross-references:
* CAS: 29611-01-6
* PubChem: 10597
* KNApSAcK: C00007593
* NIKKAJI: J2.736.865D
